# Pelanserin hydrochloride (USAN)
KEGG drug D05395

## Properties
- Formula: C21H24N4O2. HCl
- Exact mass: 400.1666
- Mol weight: 400.9018

## Efficacy
- Antihypertensive, Vasodilator, Serotonin 5-HT2 receptor antagonist, alpha1-Adrenergic receptor antagonist

## Targets
- HTR2
- ADRA1

## Pathways of the targets
- Neuroactive ligand-receptor interaction (hsa04080)
- Vascular smooth muscle contraction (hsa04270)
- Serotonergic synapse (hsa04726)

## Class
- Cardiovascular agent
- DG01466  Adrenergic receptor antagonist
- DG01465  alpha-Adrenergic receptor antagonist
- DG01457  alpha1-Adrenergic receptor antagonist

## Classification
- Drug groups > Cardiovascular agent > DG01466  Adrenergic receptor antagonist > DG01465  alpha-Adrenergic receptor antagonist > DG01457  alpha1-Adrenergic receptor antagonist
- Target-based classification of drugs > G Protein-coupled receptors > Rhodopsin family > Adrenaline > ADRA1
- Target-based classification of drugs > G Protein-coupled receptors > Rhodopsin family > Serotonin > HTR2

## Cross-references
- CAS: 42877-18-9
- PubChem: 47207071
- LigandBox: D05395
- NIKKAJI: J395.726H
